ATF3: pathway-derived functional interactions
Reactome functional interaction network. Organism: Homo sapiens.

- ATF3 acts on [expression control] ABL1, ABT1, AFF4, AJUBA, APEX1, ASNS, ATXN1L, CACUL1, CCL5, CCNA1, CD69, CDK4, COQ7, DVL2, ERP29, GTF2H3, GZF1, HOXA7, HOXC13, ILF3, IRF9, KAT5, KLF1, KMT2A, MMP2, MZF1, NCOA5, NEDD8, NFKBIA, NFX1, PCK2, PCNA, PENK, PRAME, RBM15B, RLF, RRAGC, SDF2L1, SELE, SSU72, STRN3, TGFB2, TRIAP1, WWP2, ZBTB40, ZFP64, ZNF133, ZNF280A, ZNF292, ZNF507, ZNF76.
- ATF3 acts on and is inhibited (-) by [activation, inhibition] TRIB3.
- ATF3 is acted on by [expression control, same complex, shared input] CEBPB, JUN.
- ATF3 is acted on by [expression control] E2F1, TAF1.
- ATF3 is functionally linked, without direction, to [same complex, shared input] ATF4.
- ATF3 is functionally linked, without direction, to [same complex] SMAD3, SMAD4.